One subsystem of Ankrah2021 - Genome scale metabolic model of Drosophila gut microbe Acetobacter tropicalis (BioModels MODEL2002040004), a genome-scale metabolic model of Acetobacter tropicalis: 1 reaction and 2 genes.

reaction | equation | compartment | EC | gene rule | PMID
Glutamate synthase (NADPH) | 2-Oxoglutarate + L-Glutamine + H+ + NADPH => 2 L-Glutamate + NADP+ | cytoplasm | 1.4.1.13 | AtDm6_3315 and AtDm6_3314 | -

Subsystem: Glutamate biosynthesis